MNXR159245: 2-lysophosphatidylcholine O-acyl transferase (20:5(5Z,8Z,11Z,14Z,17Z)/22:6(4Z,7Z,10Z,13Z,16Z,19Z))

Reaction: 1-20:5(5Z,8Z,11Z,14Z,17Z)-2-lysophosphatidylcholine (MNXM1091654) + (4Z,7Z,10Z,13Z,16Z,19Z)-docosahexaenoyl-CoA (MNXM1104405) = Phosphatidylcholine(20:5(5Z,8Z,11Z,14Z,17Z)/22:6(4Z,7Z,10Z,13Z,16Z,19Z)) (MNXM1093807) + CoA (MNXM727276)
Not balanced or not checked.

The same reaction in each source database:
- BiGG LPCAT_EPA_DHA_sn2_c (2-lysophosphatidylcholine O-acyl transferase (20:5(5Z,8Z,11Z,14Z,17Z)/22:6(4Z,7Z,10Z,13Z,16Z,19Z))): Coenzyme A + Phosphatidylcholine(20:5(5Z,8Z,11Z,14Z,17Z)/22:6(4Z,7Z,10Z,13Z,16Z,19Z)) = Cervonyl coenzyme A + 1-20:5(5Z,8Z,11Z,14Z,17Z)-2-lysophosphatidylcholine
